tRNA-uridine aminocarboxypropyltransferase 1 (gene DTWD1, UniProt Q8N5C7, HMDBP12076); also called DTW domain-containing protein 1

Organism: Homo sapiens
EC: 2.5.1.25
Specific function: Catalyzes the formation of 3-(3-amino-3-carboxypropyl)uridine (acp3U) at position 20 in the D-loop of several cytoplasmic tRNAs (acp3U(20)).
Domains: DTW (PF03942)

Associated metabolites
3-(3-Amino-3-carboxypropyl)uridine

Gene Ontology
Biological process: tRNA modification
Cellular component: nucleus
Molecular function: tRNA-uridine aminocarboxypropyltransferase activity

References
PMID 15489334, PMID 16572171, PMID 22814378, PMID 31804502